Candidate Mus musculus genes, from OCR of the figure and alias matching: ras, Src, Stat3, ap

Caption: PDGF signaling pathway. Green, red, orange and blue represent down-regulation, up-regulation, predicted up-regulation and predicted down-regulation, respectively. Symbols for each molecule are presented according to molecular functions and type of interactions. Prediction legends showed color schemes of shapes and connecting lines
Paper: RNA sequencing for global gene expression associated with muscle growth in a single male modern broiler line compared to a foundational Barred Plymouth Rock chicken line. Byung-Whi Kong, et al. BMC Genomics. 2017;18:82. PMC5237145, F3
Pathway figure: PDGF signaling pathway
